Caption: TrkB and p75NTR signaling. The binding between BDNF and TrkB induces the activation of three transduction pathways at the intracellular level mediating their effects on neuronal growth and synaptic plasticity. The interaction between pro-BDNF and p75NTR receptor promotes cell apoptosis and neuronal survival via JNK NF-kB, respectively. BDNF, brain-derived neurotrophic factor; TrkB, tropomyosin receptor kinase; p75NTR, p75 neurotrophin receptor; Shc, Grb2, growth factor receptor-bound protein 2; SOS, Son of Sevenless; Gab1, GRB2-associated-binding protein 1; AKT, protein kinase B; PI3K, phosphatidylinositol 3-kinase; PLC, phospholipase C; PKC, protein kinase C; DAG, diacylglycerol; IP3, inositol-3-phosphate; CaMKII, type II calcium/calmodulin-dependent protein kinase; JNK, c-Jun N-terminal kinases; NF-kB, nuclear factor kappa B; CREB, cAMP response element-binding protein; mTOR, mammalian target of rapamycin; AMPA, α-Ammino-3-idrossi-5-Metil-4-isossazol-Propionic Acid.
Paper: A Brief Overview on BDNF-Trk Pathway in the Nervous System: A Potential Biomarker or Possible Target in Treatment of Multiple Sclerosis?. Giuseppe Schirò, et al. Front Neurol. 2022;13:917527. PMC9332890, F1
Pathway figure: Brief Overview on BDNF-Trk Pathway in the Nervous System: A Potential Biomarker or Possible Target in Treatment of Multiple Sclerosis?
